MNXR194974: glycine hydroxymethyltransferase

Reaction: PvSHMT (MNXM1137322) + D-serine (MNXM694) = Enzyme-ligand complex (MNXM162296)
Not balanced or not checked.
EC numbers: 2.1.2.1 (glycine hydroxymethyltransferase)

The same reaction in each source database:
- SABIO-RK 15542: D-Serine + PvSHMT = Enzyme-ligand complex
